2,4,5,2',4',5'-hexachlorobiphenyl (part 16 of 20)
Mus musculus, Comparative Toxicogenomics Database, MeSH C014024

- [2,4,4'-trichlorobiphenyl co-treated with 2,5,2',5'-tetrachlorobiphenyl co-treated with 2,4,5,2',5'-pentachlorobiphenyl co-treated with 2,2',3',4,4',5-hexachlorobiphenyl co-treated with 2,4,5,2',4',5'-hexachlorobiphenyl co-treated with PCB 180] results in increased expression of RHOX2C mRNA (PMID 25510870)
- [2,4,4'-trichlorobiphenyl co-treated with 2,5,2',5'-tetrachlorobiphenyl co-treated with 2,4,5,2',5'-pentachlorobiphenyl co-treated with 2,2',3',4,4',5-hexachlorobiphenyl co-treated with 2,4,5,2',4',5'-hexachlorobiphenyl co-treated with PCB 180] results in decreased expression of RHOX3E mRNA (PMID 25510870)
- [2,4,4'-trichlorobiphenyl co-treated with 2,5,2',5'-tetrachlorobiphenyl co-treated with 2,4,5,2',5'-pentachlorobiphenyl co-treated with 2,2',3',4,4',5-hexachlorobiphenyl co-treated with 2,4,5,2',4',5'-hexachlorobiphenyl co-treated with PCB 180] results in decreased expression of RIMS1 mRNA (PMID 25510870)
- [2,4,4'-trichlorobiphenyl co-treated with 2,5,2',5'-tetrachlorobiphenyl co-treated with 2,4,5,2',5'-pentachlorobiphenyl co-treated with 2,2',3',4,4',5-hexachlorobiphenyl co-treated with 2,4,5,2',4',5'-hexachlorobiphenyl co-treated with PCB 180] results in decreased expression of RIPK4 mRNA (PMID 25510870)
- [2,4,4'-trichlorobiphenyl co-treated with 2,5,2',5'-tetrachlorobiphenyl co-treated with 2,4,5,2',5'-pentachlorobiphenyl co-treated with 2,2',3',4,4',5-hexachlorobiphenyl co-treated with 2,4,5,2',4',5'-hexachlorobiphenyl co-treated with PCB 180] results in decreased expression of RIT2 mRNA (PMID 25510870)
- [2,4,4'-trichlorobiphenyl co-treated with 2,5,2',5'-tetrachlorobiphenyl co-treated with 2,4,5,2',5'-pentachlorobiphenyl co-treated with 2,2',3',4,4',5-hexachlorobiphenyl co-treated with 2,4,5,2',4',5'-hexachlorobiphenyl co-treated with PCB 180] results in decreased expression of RMRP mRNA (PMID 25510870)
- [2,4,4'-trichlorobiphenyl co-treated with 2,5,2',5'-tetrachlorobiphenyl co-treated with 2,4,5,2',5'-pentachlorobiphenyl co-treated with 2,2',3',4,4',5-hexachlorobiphenyl co-treated with 2,4,5,2',4',5'-hexachlorobiphenyl co-treated with PCB 180] results in decreased expression of RNF112 mRNA (PMID 25510870)
- [2,4,4'-trichlorobiphenyl co-treated with 2,5,2',5'-tetrachlorobiphenyl co-treated with 2,4,5,2',5'-pentachlorobiphenyl co-treated with 2,2',3',4,4',5-hexachlorobiphenyl co-treated with 2,4,5,2',4',5'-hexachlorobiphenyl co-treated with PCB 180] results in decreased expression of RNF141 mRNA (PMID 25510870)
- [2,4,4'-trichlorobiphenyl co-treated with 2,5,2',5'-tetrachlorobiphenyl co-treated with 2,4,5,2',5'-pentachlorobiphenyl co-treated with 2,2',3',4,4',5-hexachlorobiphenyl co-treated with 2,4,5,2',4',5'-hexachlorobiphenyl co-treated with PCB 180] results in increased expression of RNF43 mRNA (PMID 25510870)
- [2,4,4'-trichlorobiphenyl co-treated with 2,5,2',5'-tetrachlorobiphenyl co-treated with 2,4,5,2',5'-pentachlorobiphenyl co-treated with 2,2',3',4,4',5-hexachlorobiphenyl co-treated with 2,4,5,2',4',5'-hexachlorobiphenyl co-treated with PCB 180] results in decreased expression of RNU1B6 mRNA (PMID 25510870)
- [2,4,4'-trichlorobiphenyl co-treated with 2,5,2',5'-tetrachlorobiphenyl co-treated with 2,4,5,2',5'-pentachlorobiphenyl co-treated with 2,2',3',4,4',5-hexachlorobiphenyl co-treated with 2,4,5,2',4',5'-hexachlorobiphenyl co-treated with PCB 180] results in increased expression of ROBO2 mRNA (PMID 25510870)
- [2,4,4'-trichlorobiphenyl co-treated with 2,5,2',5'-tetrachlorobiphenyl co-treated with 2,4,5,2',5'-pentachlorobiphenyl co-treated with 2,2',3',4,4',5-hexachlorobiphenyl co-treated with 2,4,5,2',4',5'-hexachlorobiphenyl co-treated with PCB 180] results in increased expression of ROBO4 mRNA (PMID 25510870)
- [2,4,4'-trichlorobiphenyl co-treated with 2,5,2',5'-tetrachlorobiphenyl co-treated with 2,4,5,2',5'-pentachlorobiphenyl co-treated with 2,2',3',4,4',5-hexachlorobiphenyl co-treated with 2,4,5,2',4',5'-hexachlorobiphenyl co-treated with PCB 180] results in decreased expression of RORA mRNA (PMID 25510870)
- [Tetrachlorodibenzodioxin co-treated with 2,4,5,2',4',5'-hexachlorobiphenyl co-treated with Diethylhexyl Phthalate co-treated with bisphenol A] results in increased expression of RORC mRNA (PMID 28433925)
- [2,4,4'-trichlorobiphenyl co-treated with 2,5,2',5'-tetrachlorobiphenyl co-treated with 2,4,5,2',5'-pentachlorobiphenyl co-treated with 2,2',3',4,4',5-hexachlorobiphenyl co-treated with 2,4,5,2',4',5'-hexachlorobiphenyl co-treated with PCB 180] results in decreased expression of RP1L1 mRNA (PMID 25510870)
- [2,4,4'-trichlorobiphenyl co-treated with 2,5,2',5'-tetrachlorobiphenyl co-treated with 2,4,5,2',5'-pentachlorobiphenyl co-treated with 2,2',3',4,4',5-hexachlorobiphenyl co-treated with 2,4,5,2',4',5'-hexachlorobiphenyl co-treated with PCB 180] results in increased expression of RPGRIP1 mRNA (PMID 25510870)
- [2,4,4'-trichlorobiphenyl co-treated with 2,5,2',5'-tetrachlorobiphenyl co-treated with 2,4,5,2',5'-pentachlorobiphenyl co-treated with 2,2',3',4,4',5-hexachlorobiphenyl co-treated with 2,4,5,2',4',5'-hexachlorobiphenyl co-treated with PCB 180] results in decreased expression of RPL37A mRNA (PMID 25510870)
- [2,4,4'-trichlorobiphenyl co-treated with 2,5,2',5'-tetrachlorobiphenyl co-treated with 2,4,5,2',5'-pentachlorobiphenyl co-treated with 2,2',3',4,4',5-hexachlorobiphenyl co-treated with 2,4,5,2',4',5'-hexachlorobiphenyl co-treated with PCB 180] results in decreased expression of RPL41 mRNA (PMID 25510870)
- [2,4,4'-trichlorobiphenyl co-treated with 2,5,2',5'-tetrachlorobiphenyl co-treated with 2,4,5,2',5'-pentachlorobiphenyl co-treated with 2,2',3',4,4',5-hexachlorobiphenyl co-treated with 2,4,5,2',4',5'-hexachlorobiphenyl co-treated with PCB 180] results in decreased expression of RPLP1 mRNA (PMID 25510870)
- [2,4,4'-trichlorobiphenyl co-treated with 2,5,2',5'-tetrachlorobiphenyl co-treated with 2,4,5,2',5'-pentachlorobiphenyl co-treated with 2,2',3',4,4',5-hexachlorobiphenyl co-treated with 2,4,5,2',4',5'-hexachlorobiphenyl co-treated with PCB 180] results in decreased expression of RPRD1B mRNA (PMID 25510870)
- [2,4,4'-trichlorobiphenyl co-treated with 2,5,2',5'-tetrachlorobiphenyl co-treated with 2,4,5,2',5'-pentachlorobiphenyl co-treated with 2,2',3',4,4',5-hexachlorobiphenyl co-treated with 2,4,5,2',4',5'-hexachlorobiphenyl co-treated with PCB 180] results in decreased expression of RPS16 mRNA (PMID 25510870)
- [2,4,4'-trichlorobiphenyl co-treated with 2,5,2',5'-tetrachlorobiphenyl co-treated with 2,4,5,2',5'-pentachlorobiphenyl co-treated with 2,2',3',4,4',5-hexachlorobiphenyl co-treated with 2,4,5,2',4',5'-hexachlorobiphenyl co-treated with PCB 180] results in increased expression of RPS6KA3 mRNA (PMID 25510870)
- [2,4,4'-trichlorobiphenyl co-treated with 2,5,2',5'-tetrachlorobiphenyl co-treated with 2,4,5,2',5'-pentachlorobiphenyl co-treated with 2,2',3',4,4',5-hexachlorobiphenyl co-treated with 2,4,5,2',4',5'-hexachlorobiphenyl co-treated with PCB 180] results in decreased expression of RPS6KC1 mRNA (PMID 25510870)
- [2,4,4'-trichlorobiphenyl co-treated with 2,5,2',5'-tetrachlorobiphenyl co-treated with 2,4,5,2',5'-pentachlorobiphenyl co-treated with 2,2',3',4,4',5-hexachlorobiphenyl co-treated with 2,4,5,2',4',5'-hexachlorobiphenyl co-treated with PCB 180] results in increased expression of RRM1 mRNA (PMID 25510870)
- [2,4,4'-trichlorobiphenyl co-treated with 2,5,2',5'-tetrachlorobiphenyl co-treated with 2,4,5,2',5'-pentachlorobiphenyl co-treated with 2,2',3',4,4',5-hexachlorobiphenyl co-treated with 2,4,5,2',4',5'-hexachlorobiphenyl co-treated with PCB 180] results in increased expression of RRM2 mRNA (PMID 25510870)
- [2,4,4'-trichlorobiphenyl co-treated with 2,5,2',5'-tetrachlorobiphenyl co-treated with 2,4,5,2',5'-pentachlorobiphenyl co-treated with 2,2',3',4,4',5-hexachlorobiphenyl co-treated with 2,4,5,2',4',5'-hexachlorobiphenyl co-treated with PCB 180] results in decreased expression of RSAD1 mRNA (PMID 25510870)
- [2,4,4'-trichlorobiphenyl co-treated with 2,5,2',5'-tetrachlorobiphenyl co-treated with 2,4,5,2',5'-pentachlorobiphenyl co-treated with 2,2',3',4,4',5-hexachlorobiphenyl co-treated with 2,4,5,2',4',5'-hexachlorobiphenyl co-treated with PCB 180] results in decreased expression of RSLCAN18 mRNA (PMID 25510870)
- [2,4,4'-trichlorobiphenyl co-treated with 2,5,2',5'-tetrachlorobiphenyl co-treated with 2,4,5,2',5'-pentachlorobiphenyl co-treated with 2,2',3',4,4',5-hexachlorobiphenyl co-treated with 2,4,5,2',4',5'-hexachlorobiphenyl co-treated with PCB 180] results in decreased expression of RSPH9 mRNA (PMID 25510870)
- [2,4,4'-trichlorobiphenyl co-treated with 2,5,2',5'-tetrachlorobiphenyl co-treated with 2,4,5,2',5'-pentachlorobiphenyl co-treated with 2,2',3',4,4',5-hexachlorobiphenyl co-treated with 2,4,5,2',4',5'-hexachlorobiphenyl co-treated with PCB 180] results in increased expression of RSRC2 mRNA (PMID 25510870)
- [2,4,4'-trichlorobiphenyl co-treated with 2,5,2',5'-tetrachlorobiphenyl co-treated with 2,4,5,2',5'-pentachlorobiphenyl co-treated with 2,2',3',4,4',5-hexachlorobiphenyl co-treated with 2,4,5,2',4',5'-hexachlorobiphenyl co-treated with PCB 180] results in decreased expression of RTP2 mRNA (PMID 25510870)
- [2,4,4'-trichlorobiphenyl co-treated with 2,5,2',5'-tetrachlorobiphenyl co-treated with 2,4,5,2',5'-pentachlorobiphenyl co-treated with 2,2',3',4,4',5-hexachlorobiphenyl co-treated with 2,4,5,2',4',5'-hexachlorobiphenyl co-treated with PCB 180] results in increased expression of RUFY2 mRNA (PMID 25510870)
- [2,4,4'-trichlorobiphenyl co-treated with 2,5,2',5'-tetrachlorobiphenyl co-treated with 2,4,5,2',5'-pentachlorobiphenyl co-treated with 2,2',3',4,4',5-hexachlorobiphenyl co-treated with 2,4,5,2',4',5'-hexachlorobiphenyl co-treated with PCB 180] results in decreased expression of RUFY4 mRNA (PMID 25510870)
- [2,4,4'-trichlorobiphenyl co-treated with 2,5,2',5'-tetrachlorobiphenyl co-treated with 2,4,5,2',5'-pentachlorobiphenyl co-treated with 2,2',3',4,4',5-hexachlorobiphenyl co-treated with 2,4,5,2',4',5'-hexachlorobiphenyl co-treated with PCB 180] results in decreased expression of RUNX2 mRNA (PMID 25510870)
- [2,4,4'-trichlorobiphenyl co-treated with 2,5,2',5'-tetrachlorobiphenyl co-treated with 2,4,5,2',5'-pentachlorobiphenyl co-treated with 2,2',3',4,4',5-hexachlorobiphenyl co-treated with 2,4,5,2',4',5'-hexachlorobiphenyl co-treated with PCB 180] results in decreased expression of S100A11 mRNA (PMID 25510870)
- [2,4,4'-trichlorobiphenyl co-treated with 2,5,2',5'-tetrachlorobiphenyl co-treated with 2,4,5,2',5'-pentachlorobiphenyl co-treated with 2,2',3',4,4',5-hexachlorobiphenyl co-treated with 2,4,5,2',4',5'-hexachlorobiphenyl co-treated with PCB 180] results in decreased expression of S100PBP mRNA (PMID 25510870)
- [2,4,4'-trichlorobiphenyl co-treated with 2,5,2',5'-tetrachlorobiphenyl co-treated with 2,4,5,2',5'-pentachlorobiphenyl co-treated with 2,2',3',4,4',5-hexachlorobiphenyl co-treated with 2,4,5,2',4',5'-hexachlorobiphenyl co-treated with PCB 180] results in decreased expression of SAA2 mRNA (PMID 25510870)
- 2,4,5,2',4',5'-hexachlorobiphenyl inhibits the reaction [Tetrachlorodibenzodioxin results in increased expression of SAA3 mRNA] (PMID 21851831)
- [2,4,4'-trichlorobiphenyl co-treated with 2,5,2',5'-tetrachlorobiphenyl co-treated with 2,4,5,2',5'-pentachlorobiphenyl co-treated with 2,2',3',4,4',5-hexachlorobiphenyl co-treated with 2,4,5,2',4',5'-hexachlorobiphenyl co-treated with PCB 180] results in increased expression of SACS mRNA (PMID 25510870)
- [2,4,4'-trichlorobiphenyl co-treated with 2,5,2',5'-tetrachlorobiphenyl co-treated with 2,4,5,2',5'-pentachlorobiphenyl co-treated with 2,2',3',4,4',5-hexachlorobiphenyl co-treated with 2,4,5,2',4',5'-hexachlorobiphenyl co-treated with PCB 180] results in increased expression of SATB2 mRNA (PMID 25510870)
- [2,4,4'-trichlorobiphenyl co-treated with 2,5,2',5'-tetrachlorobiphenyl co-treated with 2,4,5,2',5'-pentachlorobiphenyl co-treated with 2,2',3',4,4',5-hexachlorobiphenyl co-treated with 2,4,5,2',4',5'-hexachlorobiphenyl co-treated with PCB 180] results in decreased expression of SBSPON mRNA (PMID 25510870)
- [Tetrachlorodibenzodioxin co-treated with 2,4,5,2',4',5'-hexachlorobiphenyl co-treated with Diethylhexyl Phthalate co-treated with bisphenol A] results in decreased expression of SC5D mRNA (PMID 28433925)
- [Tetrachlorodibenzodioxin co-treated with 2,4,5,2',4',5'-hexachlorobiphenyl co-treated with Diethylhexyl Phthalate co-treated with bisphenol A] results in decreased expression of SCAP mRNA (PMID 28433925)
- [2,4,4'-trichlorobiphenyl co-treated with 2,5,2',5'-tetrachlorobiphenyl co-treated with 2,4,5,2',5'-pentachlorobiphenyl co-treated with 2,2',3',4,4',5-hexachlorobiphenyl co-treated with 2,4,5,2',4',5'-hexachlorobiphenyl co-treated with PCB 180] results in increased expression of SCARF1 mRNA (PMID 25510870)
- [Dietary Sucrose co-treated with Dietary Fats co-treated with bisphenol A co-treated with Diethylhexyl Phthalate co-treated with Tetrachlorodibenzodioxin co-treated with 2,4,5,2',4',5'-hexachlorobiphenyl] results in increased expression of SCD1 mRNA (PMID 30722647)
- 2,4,5,2',4',5'-hexachlorobiphenyl inhibits the reaction [Tetrachlorodibenzodioxin results in increased expression of SCD2 mRNA] (PMID 21851831)
- [2,4,4'-trichlorobiphenyl co-treated with 2,5,2',5'-tetrachlorobiphenyl co-treated with 2,4,5,2',5'-pentachlorobiphenyl co-treated with 2,2',3',4,4',5-hexachlorobiphenyl co-treated with 2,4,5,2',4',5'-hexachlorobiphenyl co-treated with PCB 180] results in decreased expression of SCD3 mRNA (PMID 25510870)
- [2,4,4'-trichlorobiphenyl co-treated with 2,5,2',5'-tetrachlorobiphenyl co-treated with 2,4,5,2',5'-pentachlorobiphenyl co-treated with 2,2',3',4,4',5-hexachlorobiphenyl co-treated with 2,4,5,2',4',5'-hexachlorobiphenyl co-treated with PCB 180] results in decreased expression of SCGB3A2 mRNA (PMID 25510870)
- [2,4,4'-trichlorobiphenyl co-treated with 2,5,2',5'-tetrachlorobiphenyl co-treated with 2,4,5,2',5'-pentachlorobiphenyl co-treated with 2,2',3',4,4',5-hexachlorobiphenyl co-treated with 2,4,5,2',4',5'-hexachlorobiphenyl co-treated with PCB 180] results in increased expression of SCML2 mRNA (PMID 25510870)
- [2,4,4'-trichlorobiphenyl co-treated with 2,5,2',5'-tetrachlorobiphenyl co-treated with 2,4,5,2',5'-pentachlorobiphenyl co-treated with 2,2',3',4,4',5-hexachlorobiphenyl co-treated with 2,4,5,2',4',5'-hexachlorobiphenyl co-treated with PCB 180] results in decreased expression of SCN1A mRNA (PMID 25510870)
- [2,4,4'-trichlorobiphenyl co-treated with 2,5,2',5'-tetrachlorobiphenyl co-treated with 2,4,5,2',5'-pentachlorobiphenyl co-treated with 2,2',3',4,4',5-hexachlorobiphenyl co-treated with 2,4,5,2',4',5'-hexachlorobiphenyl co-treated with PCB 180] results in decreased expression of SCN1A protein (PMID 25510870)
- [2,4,4'-trichlorobiphenyl co-treated with 2,5,2',5'-tetrachlorobiphenyl co-treated with 2,4,5,2',5'-pentachlorobiphenyl co-treated with 2,2',3',4,4',5-hexachlorobiphenyl co-treated with 2,4,5,2',4',5'-hexachlorobiphenyl co-treated with PCB 180] results in decreased expression of SCN2A mRNA (PMID 25510870)
- [2,4,4'-trichlorobiphenyl co-treated with 2,5,2',5'-tetrachlorobiphenyl co-treated with 2,4,5,2',5'-pentachlorobiphenyl co-treated with 2,2',3',4,4',5-hexachlorobiphenyl co-treated with 2,4,5,2',4',5'-hexachlorobiphenyl co-treated with PCB 180] results in decreased expression of SCN4B mRNA (PMID 25510870)
- [2,4,4'-trichlorobiphenyl co-treated with 2,5,2',5'-tetrachlorobiphenyl co-treated with 2,4,5,2',5'-pentachlorobiphenyl co-treated with 2,2',3',4,4',5-hexachlorobiphenyl co-treated with 2,4,5,2',4',5'-hexachlorobiphenyl co-treated with PCB 180] results in increased expression of SCNN1A mRNA (PMID 25510870)
- [2,4,4'-trichlorobiphenyl co-treated with 2,5,2',5'-tetrachlorobiphenyl co-treated with 2,4,5,2',5'-pentachlorobiphenyl co-treated with 2,2',3',4,4',5-hexachlorobiphenyl co-treated with 2,4,5,2',4',5'-hexachlorobiphenyl co-treated with PCB 180] results in decreased expression of SCP2D1 mRNA (PMID 25510870)
- [2,4,4'-trichlorobiphenyl co-treated with 2,5,2',5'-tetrachlorobiphenyl co-treated with 2,4,5,2',5'-pentachlorobiphenyl co-treated with 2,2',3',4,4',5-hexachlorobiphenyl co-treated with 2,4,5,2',4',5'-hexachlorobiphenyl co-treated with PCB 180] results in increased expression of SCRT2 mRNA (PMID 25510870)
- [2,4,4'-trichlorobiphenyl co-treated with 2,5,2',5'-tetrachlorobiphenyl co-treated with 2,4,5,2',5'-pentachlorobiphenyl co-treated with 2,2',3',4,4',5-hexachlorobiphenyl co-treated with 2,4,5,2',4',5'-hexachlorobiphenyl co-treated with PCB 180] results in decreased expression of SCX mRNA (PMID 25510870)
- [Tetrachlorodibenzodioxin co-treated with 2,4,5,2',4',5'-hexachlorobiphenyl co-treated with Diethylhexyl Phthalate co-treated with bisphenol A] results in decreased expression of SDR9C7 mRNA (PMID 28433925)
- [2,4,4'-trichlorobiphenyl co-treated with 2,5,2',5'-tetrachlorobiphenyl co-treated with 2,4,5,2',5'-pentachlorobiphenyl co-treated with 2,2',3',4,4',5-hexachlorobiphenyl co-treated with 2,4,5,2',4',5'-hexachlorobiphenyl co-treated with PCB 180] results in decreased expression of SEBOX mRNA (PMID 25510870)
- [2,4,4'-trichlorobiphenyl co-treated with 2,5,2',5'-tetrachlorobiphenyl co-treated with 2,4,5,2',5'-pentachlorobiphenyl co-treated with 2,2',3',4,4',5-hexachlorobiphenyl co-treated with 2,4,5,2',4',5'-hexachlorobiphenyl co-treated with PCB 180] results in decreased expression of SEC16B mRNA (PMID 25510870)
- [2,4,5,2',4',5'-hexachlorobiphenyl co-treated with Diethylnitrosamine] results in increased expression of SELENBP2 protein (PMID 23457121)
- [Tetrachlorodibenzodioxin co-treated with bisphenol A co-treated with 2,4,5,2',4',5'-hexachlorobiphenyl co-treated with Diethylhexyl Phthalate co-treated with Dietary Fats] results in decreased expression of SELENOP mRNA (PMID 23756648)
- [2,4,4'-trichlorobiphenyl co-treated with 2,5,2',5'-tetrachlorobiphenyl co-treated with 2,4,5,2',5'-pentachlorobiphenyl co-treated with 2,2',3',4,4',5-hexachlorobiphenyl co-treated with 2,4,5,2',4',5'-hexachlorobiphenyl co-treated with PCB 180] results in decreased expression of SELP mRNA (PMID 25510870)
- [2,4,4'-trichlorobiphenyl co-treated with 2,5,2',5'-tetrachlorobiphenyl co-treated with 2,4,5,2',5'-pentachlorobiphenyl co-treated with 2,2',3',4,4',5-hexachlorobiphenyl co-treated with 2,4,5,2',4',5'-hexachlorobiphenyl co-treated with PCB 180] results in decreased expression of SEMA3A mRNA (PMID 25510870)
- [2,4,4'-trichlorobiphenyl co-treated with 2,5,2',5'-tetrachlorobiphenyl co-treated with 2,4,5,2',5'-pentachlorobiphenyl co-treated with 2,2',3',4,4',5-hexachlorobiphenyl co-treated with 2,4,5,2',4',5'-hexachlorobiphenyl co-treated with PCB 180] results in increased expression of SEMA6A mRNA (PMID 25510870)
- [2,4,4'-trichlorobiphenyl co-treated with 2,5,2',5'-tetrachlorobiphenyl co-treated with 2,4,5,2',5'-pentachlorobiphenyl co-treated with 2,2',3',4,4',5-hexachlorobiphenyl co-treated with 2,4,5,2',4',5'-hexachlorobiphenyl co-treated with PCB 180] results in increased expression of SENP1 mRNA (PMID 25510870)
- [2,4,4'-trichlorobiphenyl co-treated with 2,5,2',5'-tetrachlorobiphenyl co-treated with 2,4,5,2',5'-pentachlorobiphenyl co-treated with 2,2',3',4,4',5-hexachlorobiphenyl co-treated with 2,4,5,2',4',5'-hexachlorobiphenyl co-treated with PCB 180] results in increased expression of SERINC2 mRNA (PMID 25510870)
- [3,4,5,3',4'-pentachlorobiphenyl co-treated with 2,4,5,2',4',5'-hexachlorobiphenyl co-treated with Diethylnitrosamine] results in increased expression of SERPINA1A protein (PMID 23457121)
- 2,4,5,2',4',5'-hexachlorobiphenyl promotes the reaction [Tetrachlorodibenzodioxin results in increased expression of SERPINB6A mRNA] (PMID 21851831)
- [2,4,4'-trichlorobiphenyl co-treated with 2,5,2',5'-tetrachlorobiphenyl co-treated with 2,4,5,2',5'-pentachlorobiphenyl co-treated with 2,2',3',4,4',5-hexachlorobiphenyl co-treated with 2,4,5,2',4',5'-hexachlorobiphenyl co-treated with PCB 180] results in decreased expression of SERPINB9C mRNA (PMID 25510870)
- [2,4,4'-trichlorobiphenyl co-treated with 2,5,2',5'-tetrachlorobiphenyl co-treated with 2,4,5,2',5'-pentachlorobiphenyl co-treated with 2,2',3',4,4',5-hexachlorobiphenyl co-treated with 2,4,5,2',4',5'-hexachlorobiphenyl co-treated with PCB 180] results in increased expression of SERPING1 mRNA (PMID 25510870)
- [2,4,4'-trichlorobiphenyl co-treated with 2,5,2',5'-tetrachlorobiphenyl co-treated with 2,4,5,2',5'-pentachlorobiphenyl co-treated with 2,2',3',4,4',5-hexachlorobiphenyl co-treated with 2,4,5,2',4',5'-hexachlorobiphenyl co-treated with PCB 180] results in increased expression of SETBP1 mRNA (PMID 25510870)
- [3,4,5,3',4'-pentachlorobiphenyl co-treated with 2,4,5,2',4',5'-hexachlorobiphenyl co-treated with Diethylnitrosamine] results in increased expression of SFN protein (PMID 23457121)
- [2,4,4'-trichlorobiphenyl co-treated with 2,5,2',5'-tetrachlorobiphenyl co-treated with 2,4,5,2',5'-pentachlorobiphenyl co-treated with 2,2',3',4,4',5-hexachlorobiphenyl co-treated with 2,4,5,2',4',5'-hexachlorobiphenyl co-treated with PCB 180] results in increased expression of SFRP1 mRNA (PMID 25510870)
- [2,4,4'-trichlorobiphenyl co-treated with 2,5,2',5'-tetrachlorobiphenyl co-treated with 2,4,5,2',5'-pentachlorobiphenyl co-treated with 2,2',3',4,4',5-hexachlorobiphenyl co-treated with 2,4,5,2',4',5'-hexachlorobiphenyl co-treated with PCB 180] results in increased expression of SFXN2 mRNA (PMID 25510870)
- [2,4,4'-trichlorobiphenyl co-treated with 2,5,2',5'-tetrachlorobiphenyl co-treated with 2,4,5,2',5'-pentachlorobiphenyl co-treated with 2,2',3',4,4',5-hexachlorobiphenyl co-treated with 2,4,5,2',4',5'-hexachlorobiphenyl co-treated with PCB 180] results in increased expression of SGMS1 mRNA (PMID 25510870)
- [2,4,4'-trichlorobiphenyl co-treated with 2,5,2',5'-tetrachlorobiphenyl co-treated with 2,4,5,2',5'-pentachlorobiphenyl co-treated with 2,2',3',4,4',5-hexachlorobiphenyl co-treated with 2,4,5,2',4',5'-hexachlorobiphenyl co-treated with PCB 180] results in increased expression of SGO1 mRNA (PMID 25510870)
- [2,4,4'-trichlorobiphenyl co-treated with 2,5,2',5'-tetrachlorobiphenyl co-treated with 2,4,5,2',5'-pentachlorobiphenyl co-treated with 2,2',3',4,4',5-hexachlorobiphenyl co-treated with 2,4,5,2',4',5'-hexachlorobiphenyl co-treated with PCB 180] results in decreased expression of SGSM2 mRNA (PMID 25510870)
- [2,4,4'-trichlorobiphenyl co-treated with 2,5,2',5'-tetrachlorobiphenyl co-treated with 2,4,5,2',5'-pentachlorobiphenyl co-treated with 2,2',3',4,4',5-hexachlorobiphenyl co-treated with 2,4,5,2',4',5'-hexachlorobiphenyl co-treated with PCB 180] results in decreased expression of SGSM3 mRNA (PMID 25510870)
- [2,4,4'-trichlorobiphenyl co-treated with 2,5,2',5'-tetrachlorobiphenyl co-treated with 2,4,5,2',5'-pentachlorobiphenyl co-treated with 2,2',3',4,4',5-hexachlorobiphenyl co-treated with 2,4,5,2',4',5'-hexachlorobiphenyl co-treated with PCB 180] results in increased expression of SH3RF3 mRNA (PMID 25510870)
- [2,4,4'-trichlorobiphenyl co-treated with 2,5,2',5'-tetrachlorobiphenyl co-treated with 2,4,5,2',5'-pentachlorobiphenyl co-treated with 2,2',3',4,4',5-hexachlorobiphenyl co-treated with 2,4,5,2',4',5'-hexachlorobiphenyl co-treated with PCB 180] results in decreased expression of SHANK1 mRNA (PMID 25510870)
- [2,4,4'-trichlorobiphenyl co-treated with 2,5,2',5'-tetrachlorobiphenyl co-treated with 2,4,5,2',5'-pentachlorobiphenyl co-treated with 2,2',3',4,4',5-hexachlorobiphenyl co-treated with 2,4,5,2',4',5'-hexachlorobiphenyl co-treated with PCB 180] results in decreased expression of SHANK2 mRNA (PMID 25510870)
- [2,4,4'-trichlorobiphenyl co-treated with 2,5,2',5'-tetrachlorobiphenyl co-treated with 2,4,5,2',5'-pentachlorobiphenyl co-treated with 2,2',3',4,4',5-hexachlorobiphenyl co-treated with 2,4,5,2',4',5'-hexachlorobiphenyl co-treated with PCB 180] results in increased expression of SHCBP1 mRNA (PMID 25510870)
- [2,4,4'-trichlorobiphenyl co-treated with 2,5,2',5'-tetrachlorobiphenyl co-treated with 2,4,5,2',5'-pentachlorobiphenyl co-treated with 2,2',3',4,4',5-hexachlorobiphenyl co-treated with 2,4,5,2',4',5'-hexachlorobiphenyl co-treated with PCB 180] results in increased expression of SHE mRNA (PMID 25510870)
- [2,4,4'-trichlorobiphenyl co-treated with 2,5,2',5'-tetrachlorobiphenyl co-treated with 2,4,5,2',5'-pentachlorobiphenyl co-treated with 2,2',3',4,4',5-hexachlorobiphenyl co-treated with 2,4,5,2',4',5'-hexachlorobiphenyl co-treated with PCB 180] results in increased expression of SHISAL2B mRNA (PMID 25510870)
- [2,4,4'-trichlorobiphenyl co-treated with 2,5,2',5'-tetrachlorobiphenyl co-treated with 2,4,5,2',5'-pentachlorobiphenyl co-treated with 2,2',3',4,4',5-hexachlorobiphenyl co-treated with 2,4,5,2',4',5'-hexachlorobiphenyl co-treated with PCB 180] results in decreased expression of SIGLECH mRNA (PMID 25510870)
- [Tetrachlorodibenzodioxin co-treated with 2,4,5,2',4',5'-hexachlorobiphenyl co-treated with Diethylhexyl Phthalate co-treated with bisphenol A] results in decreased expression of SIGMAR1 mRNA (PMID 28433925)
- [Tetrachlorodibenzodioxin co-treated with 2,4,5,2',4',5'-hexachlorobiphenyl co-treated with Diethylhexyl Phthalate co-treated with bisphenol A] results in increased expression of SIK1 mRNA (PMID 28433925)
- [2,4,4'-trichlorobiphenyl co-treated with 2,5,2',5'-tetrachlorobiphenyl co-treated with 2,4,5,2',5'-pentachlorobiphenyl co-treated with 2,2',3',4,4',5-hexachlorobiphenyl co-treated with 2,4,5,2',4',5'-hexachlorobiphenyl co-treated with PCB 180] results in increased expression of SIRPB1A mRNA (PMID 25510870)
- [2,4,4'-trichlorobiphenyl co-treated with 2,5,2',5'-tetrachlorobiphenyl co-treated with 2,4,5,2',5'-pentachlorobiphenyl co-treated with 2,2',3',4,4',5-hexachlorobiphenyl co-treated with 2,4,5,2',4',5'-hexachlorobiphenyl co-treated with PCB 180] results in increased expression of SIRPB1B mRNA (PMID 25510870)
- [2,4,4'-trichlorobiphenyl co-treated with 2,5,2',5'-tetrachlorobiphenyl co-treated with 2,4,5,2',5'-pentachlorobiphenyl co-treated with 2,2',3',4,4',5-hexachlorobiphenyl co-treated with 2,4,5,2',4',5'-hexachlorobiphenyl co-treated with PCB 180] results in increased expression of SKA1 mRNA (PMID 25510870)
- [2,4,4'-trichlorobiphenyl co-treated with 2,5,2',5'-tetrachlorobiphenyl co-treated with 2,4,5,2',5'-pentachlorobiphenyl co-treated with 2,2',3',4,4',5-hexachlorobiphenyl co-treated with 2,4,5,2',4',5'-hexachlorobiphenyl co-treated with PCB 180] results in increased expression of SKA3 mRNA (PMID 25510870)
- [2,4,4'-trichlorobiphenyl co-treated with 2,5,2',5'-tetrachlorobiphenyl co-treated with 2,4,5,2',5'-pentachlorobiphenyl co-treated with 2,2',3',4,4',5-hexachlorobiphenyl co-treated with 2,4,5,2',4',5'-hexachlorobiphenyl co-treated with PCB 180] results in increased expression of SKINT3 mRNA (PMID 25510870)
- [2,4,4'-trichlorobiphenyl co-treated with 2,5,2',5'-tetrachlorobiphenyl co-treated with 2,4,5,2',5'-pentachlorobiphenyl co-treated with 2,2',3',4,4',5-hexachlorobiphenyl co-treated with 2,4,5,2',4',5'-hexachlorobiphenyl co-treated with PCB 180] results in decreased expression of SLC12A8 mRNA (PMID 25510870)
- [2,4,4'-trichlorobiphenyl co-treated with 2,5,2',5'-tetrachlorobiphenyl co-treated with 2,4,5,2',5'-pentachlorobiphenyl co-treated with 2,2',3',4,4',5-hexachlorobiphenyl co-treated with 2,4,5,2',4',5'-hexachlorobiphenyl co-treated with PCB 180] results in decreased expression of SLC16A7 mRNA (PMID 25510870)
- [2,4,4'-trichlorobiphenyl co-treated with 2,5,2',5'-tetrachlorobiphenyl co-treated with 2,4,5,2',5'-pentachlorobiphenyl co-treated with 2,2',3',4,4',5-hexachlorobiphenyl co-treated with 2,4,5,2',4',5'-hexachlorobiphenyl co-treated with PCB 180] results in decreased expression of SLC16A8 mRNA (PMID 25510870)
- [2,4,4'-trichlorobiphenyl co-treated with 2,5,2',5'-tetrachlorobiphenyl co-treated with 2,4,5,2',5'-pentachlorobiphenyl co-treated with 2,2',3',4,4',5-hexachlorobiphenyl co-treated with 2,4,5,2',4',5'-hexachlorobiphenyl co-treated with PCB 180] results in increased expression of SLC17A6 mRNA (PMID 25510870)
- [2,4,4'-trichlorobiphenyl co-treated with 2,5,2',5'-tetrachlorobiphenyl co-treated with 2,4,5,2',5'-pentachlorobiphenyl co-treated with 2,2',3',4,4',5-hexachlorobiphenyl co-treated with 2,4,5,2',4',5'-hexachlorobiphenyl co-treated with PCB 180] results in increased expression of SLC18A2 mRNA (PMID 25510870)
- [2,4,4'-trichlorobiphenyl co-treated with 2,5,2',5'-tetrachlorobiphenyl co-treated with 2,4,5,2',5'-pentachlorobiphenyl co-treated with 2,2',3',4,4',5-hexachlorobiphenyl co-treated with 2,4,5,2',4',5'-hexachlorobiphenyl co-treated with PCB 180] results in increased expression of SLC1A5 mRNA (PMID 25510870)
- [2,4,4'-trichlorobiphenyl co-treated with 2,5,2',5'-tetrachlorobiphenyl co-treated with 2,4,5,2',5'-pentachlorobiphenyl co-treated with 2,2',3',4,4',5-hexachlorobiphenyl co-treated with 2,4,5,2',4',5'-hexachlorobiphenyl co-treated with PCB 180] results in decreased expression of SLC1A6 mRNA (PMID 25510870)
- [2,4,4'-trichlorobiphenyl co-treated with 2,5,2',5'-tetrachlorobiphenyl co-treated with 2,4,5,2',5'-pentachlorobiphenyl co-treated with 2,2',3',4,4',5-hexachlorobiphenyl co-treated with 2,4,5,2',4',5'-hexachlorobiphenyl co-treated with PCB 180] results in decreased expression of SLC22A6 mRNA (PMID 25510870)
- [2,4,4'-trichlorobiphenyl co-treated with 2,5,2',5'-tetrachlorobiphenyl co-treated with 2,4,5,2',5'-pentachlorobiphenyl co-treated with 2,2',3',4,4',5-hexachlorobiphenyl co-treated with 2,4,5,2',4',5'-hexachlorobiphenyl co-treated with PCB 180] results in increased expression of SLC22A8 mRNA (PMID 25510870)
